Organism: Escherichia coli K-12
EC: 2.7.7.3
Copies in the complex: 6

Reactions catalysed:
4'-phosphopantetheine + Adenosine triphosphate + Hydrogen Ion => Pyrophosphate + Dephospho-CoA

Function:
Involved in catalytic activity. Reversibly transfers an adenylyl group from ATP to 4'- phosphopantetheine, yielding dephospho-CoA (dPCoA) and pyrophosphate.

Enzyme or complex: phosphopantetheine adenylyltransferase (Phosphopantetheine adenylyltransferase, coaD, UniProt P0A6I6)